Diaph3, Rho mouse PMID:15976449
GO-CAM causal activity model. Organism: Mus musculus.

Activities:
1. activity of Rho [mutant phenotype: PMID 15976449]
   occurs in: osteoclast [PMID 15976449]
   is causally upstream of or within podosome assembly [mutant phenotype: PMID 15976449]
2. activity of Rho [mutant phenotype: PMID 15976449]
   occurs in: osteoclast [PMID 15976449]
   is causally upstream of or within microtubule cytoskeleton organization [mutant phenotype: PMID 15976449]
3. activity of Diaph3 [mutant phenotype: PMID 15976449]
   occurs in: osteoclast [PMID 15976449]
   is causally upstream of or within podosome assembly [mutant phenotype: PMID 15976449]
4. activity of Diaph3 [direct assay: PMID 15976449]
   is causally upstream of or within regulation of deacetylase activity [direct assay: PMID 15976449]
5. protein binding, enabled by Diaph3 [physical interaction: PMID 15976449]
6. protein binding, enabled by Hdac6 [physical interaction: PMID 15976449]

Gene products: Diaph3, Hdac6, Rho